Enzyme: adenosylhomocysteine nucleosidase
EC 3.2.2.9
Class: Hydrolases > Glycosylases > Hydrolysing N-glycosyl compounds
Systematic name: S-adenosyl-L-homocysteine homocysteinylribohydrolase
Also called: S-adenosylhomocysteine hydrolase (ambiguous); S-adenosylhomocysteine nucleosidase; 5'-methyladenosine nucleosidase; S-adenosylhomocysteine/5'-methylthioadenosine nucleosidase; AdoHcy/MTA nucleosidase; MTN2 (gene name); mtnN (gene name)

[Reaction]
(1) S-adenosyl-L-homocysteine + H2O = S-(5-deoxy-D-ribos-5-yl)-L-homocysteine + adenine
(2) 5'-deoxyadenosine + H2O = 5-deoxy-D-ribose + adenine
(3) S-methyl-5'-thioadenosine + H2O = 5-(methylsulfanyl)-D-ribose + adenine

[Reactions in KEGG]
5'-Methylthioadenosine + H2O <=> Adenine + 5-Methylthio-D-ribose (R01401)
S-Adenosyl-L-homocysteine + H2O <=> S-Ribosyl-L-homocysteine + Adenine (R00194)
5'-Deoxyadenosine + H2O <=> 5-Deoxy-D-ribose + Adenine (R12621)

[Substrates]
S-adenosyl-L-homocysteine; H2O; 5'-deoxyadenosine; S-methyl-5'-thioadenosine

[Products]
S-(5-deoxy-D-ribos-5-yl)-L-homocysteine; adenine; 5-deoxy-D-ribose; 5-(methylsulfanyl)-D-ribose

[Pathways]
Cysteine and methionine metabolism (map00270)
Metabolic pathways (map01100)

[Comment]
This enzyme, found in bacteria and plants, acts on three different substrates. It is involved in the S-adenosyl-L-methionine (SAM, AdoMet) cycle, which recycles S-adenosyl-L-homocysteine back to SAM, and in salvage pathways for 5'-deoxyadenosine and S-methyl-5'-thioadenosine, which are produced from SAM during the action of many enzymes. cf. the plant enzyme EC 3.2.2.16, methylthioadenosine nucleosidase.

[Orthologs]
adenosylhomocysteine nucleosidase (mtnN, mtn, K01243): E. coli mtn
adenosylhomocysteine/aminodeoxyfutalosine nucleosidase (K18284)

[History]
EC 3.2.2.9 created 1972, modified 2004, modified 2020

[References]
Duerre JA. A hydrolytic nucleosidase acting on S-adenosylhomocysteine and on 5-methylthioadenosine. J Biol Chem 237:3737-3741 (1962)
Ferro AJ et al. Kinetic properties and the effect of substrate analogues on 5'-methylthioadenosine nucleosidase from Escherichia coli. Biochim Biophys Acta 438:487-94 (1976) PMID:782530
Cornell KA et al. Characterization of recombinant Eschericha coli 5'-methylthioadenosine/S-adenosylhomocysteine nucleosidase: analysis of enzymatic activity and substrate specificity. Biochem Biophys Res Commun 228:724-32 (1996) PMID:8941345
Park EY et al. Biochemical and structural characterization of 5'-methylthioadenosine nucleosidases from Arabidopsis thaliana. Biochem Biophys Res Commun 381:619-24 (2009) PMID:19249293
Farrar CE et al. Biotin synthase exhibits burst kinetics and multiple turnovers in the absence of  inhibition by products and product-related biomolecules. Biochemistry 49:9985-96 (2010) PMID:20961145
North JA et al. A bifunctional salvage pathway for two distinct S-adenosylmethionine by-products  that is widespread in bacteria, including pathogenic Escherichia coli. Mol Microbiol 113:923-937 (2020) PMID:31950558
